Organism: Homo sapiens

Steps (the source gives no order):

1. Rv3654c binds SFPQ
Apoptosis inhibitor Rv3654c (Rv3654c) protein is secreted from Mtb and binds to human polypyrimidine tract binding protein-associated splicing factor (SFPQ), which inhibits the cleavage of caspase-8 (Danelishvili et al. 2010).
Inputs: Rv3654c + SFPQ
Outputs: Rv3654c:SFPQ
Location: cytosol
Where:
  Rv3654c:SFPQ = complex of Rv3654c, SFPQ
References, PMID: 20454556

2. PtpA binds TRIM27
Mtb protein tyrosine phosphatase (PtpA) binds to human zinc finger protein RFP (TRIM27) and blocks its activity (Wang et al. 2016).
Inputs: PtpA + TRIM27
Outputs: PtpA:TRIM27
Location: cytosol
Where:
  PtpA:TRIM27 = complex of PtpA, TRIM27
References, PMID: 27698396

3. Mce3E binds MAPK1
Mtb Mce-family lipoprotein Mce3E (Mce3E) translocates to the phagocyte's endoplasmic reticulum (ER) and binds to newly produced human mitogen activated protein kinase 1 (MAPK1), inhibiting its transport out of the ER (Li et al. 2015).
Inputs: MAPK1 + Mce3E (lprM)
Outputs: Mce3E:MAPK1
Location: endoplasmic reticulum lumen
Where:
  Mce3E:MAPK1 = complex of MAPK1, Mce3E (lprM)
References, PMID: 25780035

4. PtpA dephosphorylates GSK3A
Mtb infection inhibits the cleavage of inactive caspase-3 into its active forms by dephosphorylation of human glycogen synthase kinase-3 alpha (GSK3α). Tyr-279 is essential for the full activity of GSK3α. Mtb protein tyrosine phosphatase (PtpA) dephosphorylates Tyr-279 and thereby inactivates GSK3α (Poirier et al. 2014).
Inputs: p-Y279-GSK3A + H2O
Outputs: GSK3A + Pi
Location: cytosol
Enzyme or catalyst: PtpA, protein tyrosine phosphatase activity (EC 3.1.3.48)
Where:
  p-Y279-GSK3A: with O4'-phospho-L-tyrosine at 279
References, PMID: 25187516

5. Rv3364c binds cathepsin G
Mtb secretes serine protease inhibitor Rv3364c (Rv3364c) protein into the phagocyte's cytosol which blocks the serine protease activity of human cathepsin G (CTSG), inhibiting the cleavage of caspase-1 (Danelishvili et al. 2011).
Inputs: Rv3364c + CTSG
Outputs: Rv3364c:CTSG
Location: cytosol
Where:
  Rv3364c:CTSG = complex of Rv3364c, CTSG
References, PMID: 22275911

6. Rv3655c binds RNF213
Apoptosis inhibitor Rv3655c (Rv3655c) protein is secreted by Mtb and binds to human E3 ubiquitin-protein ligase RNF213 (RNF213) which inhibits the cleavage of caspase-8 (Danelishvili et al. 2010).
Inputs: RNF213 + Rv3655c
Outputs: Rv3655c:RFN213
Location: cytosol
Where:
  Rv3655c:RFN213 = complex of RNF213, Rv3655c
References, PMID: 20454556

7. Mce3E binds MAPK3
Mtb Mce-family lipoprotein Mce3E (Mce3E) translocates to the phagocyte's endoplasmic reticulum (ER) and binds to newly produced human mitogen activated protein kinase 3 (MAPK3), inhibiting its transport out of the ER (Li et al. 2015).
Inputs: MAPK3 + Mce3E (lprM)
Outputs: Mce3E:MAPK3
Location: endoplasmic reticulum lumen
Where:
  Mce3E:MAPK3 = complex of MAPK3, Mce3E (lprM)
References, PMID: 25780035

Genes (7): CTSG, GSK3A, MAPK1, MAPK3, RNF213, SFPQ, TRIM27
Mycobacterium tuberculosis H37Rv genes: Rv3364c, Rv3654c, Rv3655c, lprM, ptpA

These steps make up the pathway: Suppression of apoptosis
Reactome R-HSA-9635465; GO: symbiont-mediated suppression of host apoptosis (GO:0033668)

Part of: Response of Mtb to phagocytosis

In order to survive and grow within the phagocyte, Mtb has to inhibit programmed cell death. Several proteins are secreted by Mtb that block different pathways leading to complete arrest of apoptosis (Moraco & Kornfeld 2014).
References, PMID: 25453227